Pathway: L-arabinose degradation via L-ribulose
Organism: Escherichia coli O81 (strain ED1a)

Class: Carbohydrate degradation

Sub-pathway: D-xylulose 5-phosphate from L-arabinose (bacterial route)
Step 1 of 3: L-arabinose isomerase, gene araA (ECED1_0061), UniProt B7MNR9, EC 5.3.1.4
  beta-L-arabinopyranose = L-ribulose [RHEA:14821]
  Cofactors: Mn(2+)
  Evidence for the pathway: by sequence model
Step 2 of 3: Ribulokinase, gene araB (ECED1_0062), UniProt B7MNS0, EC 2.7.1.16
  D-ribulose + ATP = D-ribulose 5-phosphate + ADP + H(+) [RHEA:17601]
  L-ribulose + ATP = L-ribulose 5-phosphate + ADP + H(+) [RHEA:22072]
  Evidence for the pathway: by sequence model
